Reaction: 2 H(+) (MNXM1) + nicotinamide (MNXM216) + ADP-5-ethyl-4-methylthiazole-2-carboxylate (MNXM722955) + dehydroalanine residue (MNXM727952) + 3 H2O (WATER) = glycine (MNXM29) + PROT-CYS (MNXM680837) + NAD(+) (MNXM8)
Mass and charge balanced.
Compounds:
- H(+) (MNXM1; mnx:PROTON), H, charge 1, SMILES [H+]
- nicotinamide (MNXM216; chebi:17154), C6H6N2O, charge 0, SMILES NC(=O)C1=CC=CN=C1
- ADP-5-ethyl-4-methylthiazole-2-carboxylate (MNXM722955; chebi:139151), C17H19N6O12P2S, charge -3, SMILES CC1=C(CCOP(=O)([O-])OP(=O)([O-])OC[C@H]2O[C@@H](N3C=NC4=C3N=CN=C4N)[C@H](O)[C@@H]2O)SC(C(=O)[O-])=N1
- dehydroalanine residue (MNXM727952; chebi:90873), C3H3NO*2, charge 0, SMILES [*]NC(=C)C([*])=O
- H2O (WATER; mnx:WATER), H2O, charge 0, SMILES [H]O[H]
- glycine (MNXM29; chebi:57305), C2H5NO2, charge 0, SMILES [NH3+]CC(=O)[O-]
- PROT-CYS (MNXM680837; seedM:cpd27814), C3H5NOS*2, charge 0, SMILES [*][NH2+][C@@H](C[S-])C([*])=O
- NAD(+) (MNXM8; chebi:57540), C21H26N7O14P2, charge -1, SMILES NC(=O)C1=CC=C[N+]([C@@H]2O[C@H](COP(=O)([O-])OP(=O)([O-])OC[C@H]3O[C@@H](N4C=NC5=C4N=CN=C5N)[C@H](O)[C@@H]3O)[C@@H](O)[C@H]2O)=C1

The same reaction in each source database:
- ModelSEED: NAD + Glycine + PROT-CYS = 3 H2O + 3 H+ + Nicotinamide + 2-carboxylate-4-methyl-5-beta-(ethyl adenosine 5-diphosphate) thiazole + Thyroglobulin-aminoacrylates

Names: thiazole synthase (eucaryotic); cysteine-dependent adenosine diphosphate thiazole synthase
EC numbers: 2.4.2.60 (cysteine-dependent adenosine diphosphate thiazole synthase)
Source identifiers: ModelSEED rxn47854
MetaNetX MNXR187673
